Organism: Pseudomonas aeruginosa PAO1
Location: Cytoplasmic
General function: oxidation-reduction process
Specific function: molybdenum ion binding, oxidoreductase activity

## Gene Ontology
Function: molybdenum ion binding; oxidoreductase activity
Process: oxidation-reduction process

Protein: probable oxidoreductase (PA3534)